abca1a (ZFIN:ZDB-GENE-031006-12)
Organism: Danio rerio
Type: Gene Ontology causal activity model

Annotated activities:
- abca1a acts causally upstream of or within regulation of cholesterol efflux [genetic interaction: PMID 23719382]
- abca1a acts causally upstream of or within sprouting angiogenesis [genetic interaction: PMID 23719382]